5,5'-bis(8-(phenylamino)-1-naphthalenesulfonate)
Homo sapiens, Comparative Toxicogenomics Database, MeSH C035763

5,5'-bis(8-(phenylamino)-1-naphthalenesulfonate) binds to protein:
- BMPR1B, BMPR2 (PMID 17363346)
- SOD1 (PMID 24256636)

5,5'-bis(8-(phenylamino)-1-naphthalenesulfonate) binds to protein mutant form:
- SOD1 (PMID 24256636)

Interactions in context:
- 5,5'-bis(8-(phenylamino)-1-naphthalenesulfonate) promotes the reaction [BMP7 protein binds to BMPR2 protein] (PMID 17363346)
- SOD1 protein mutant form results in increased susceptibility to 5,5'-bis(8-(phenylamino)-1-naphthalenesulfonate) (PMID 24256636)
